2-tolidine
Mus musculus, Comparative Toxicogenomics Database, MeSH C009501

Interactions in context:
- 2-tolidine binds to and results in increased activity of PPARG protein (PMID 33049310)
